Causal activity model. Organism: Homo sapiens.

1. protein-membrane adaptor activity, enabled by VAPA [PMID 34688657]
   occurs in: endoplasmic reticulum-trans-Golgi network membrane contact site [PMID 34688657]
   part of: ER to Golgi ceramide transport [PMID 34688657]
   directly positively regulates (+) step 2 (CERT1 ceramide transfer activity) [PMID 34688657]
2. ceramide transfer activity, enabled by CERT1 [PMID 15596449]
   N-hexadecanoylsphingosine (located in cytoplasmic side of endoplasmic reticulum membrane) => N-hexadecanoylsphingosine (located in cytoplasmic side of Golgi membrane (part of Golgi trans cisterna membrane)) [PMID 15596449]
   occurs in: endoplasmic reticulum-trans-Golgi network membrane contact site [PMID 15596449]
   part of: ER to Golgi ceramide transport (part of sphingomyelin biosynthetic process) [PMID 15596449]

Gene products: CERT1, VAPA

Model: C16-ceramide transport activity of CERT1 (Human)